A microbial biotransformation rule
N-(dichloro-fluoromethyl)sulfanylaniline derivative -> Aminobenzene derivative + Dichloro-fluoromethylsulfide derivative
Aerobic Likelihood: Very likely
EAWAG-BBD Reaction(s):
Not found
Comments:
Based on the degradation of dichlofluanid (T.R. Roberts, ed., Metabolic Pathways of Agrochemicals, vol. 2, Royal Society of Chemistry (Great Britain), pp. 1359-1362, 1999). This rule is only triggered when the sulfur atom in the N-S group is in its lowest oxidation state.

Rule bt0386: N-(dichloromethyl)sulfanylaniline derivative -> Aminobenzene derivative + Dichloromethylsulfide derivative.